Organism: Erythrobacter litoralis (strain HTCC2594)

Sub-pathway: (R)-lactate from methylglyoxal
Step 2 of 2: Hydroxyacylglutathione hydrolase, gene gloB (ELI_07510), UniProt Q2N9P7, EC 3.1.2.6
  an S-(2-hydroxyacyl)glutathione + H2O = a 2-hydroxy carboxylate + glutathione + H(+) [RHEA:21864]
  Cofactors: Zn(2+)
  Evidence for the pathway: by sequence model

Pathway: methylglyoxal degradation (secondary metabolite metabolism) in Erythrobacter litoralis (strain HTCC2594).
